The Intercellular Bacterial Nanotube (IBN) Family (TC 9.C.14)

Transporter Classification Database family. Class 9: Incompletely Characterized Transport Systems; subclass 9.C: Functionally characterized transporters lacking identified sequences.

Bacteria communicate primarily via secreted extracellular factors. Dubey and Ben-Yehuda (2011) identified a previously uncharacterized type of bacterial communication mediated by nanotubes that bridge neighboring cells. Using Bacillus subtilis, they visualized transfer of cytoplasmic fluorescent molecules between adjacent cells. Additionally, by coculturing strains harboring different antibiotic resistance genes, they demonstrated that molecular exchange enables cells to transiently acquire nonhereditary resistance. Furthermore, nonconjugative plasmids could be transferred from one cell to another, thereby conferring hereditary features to recipient cells. Electron microscopy revealed the existence of variously sized tubular extensions bridging neighboring cells, serving as a route for exchange of intracellular molecules. These nanotubes also formed in an interspecies manner, between B. subtilis and Staphylococcus aureus, and even between B. subtilis and the evolutionary distant bacterium, E. coli. Nanotubes may represent a major form of bacterial communication in nature, providing a network for exchange of cellular molecules within and between species.

Utilizing Bacillus subtilis as a model organism at low cell density, nanotubes are complex, existing as both intercellular tubes and extending tubes, with the latter frequently surrounding the cells in a 'root-like' fashion (Dubey et al. 2016). Observing nanotube formation in real time showed that these structures are formed in the course of minutes, displaying rapid movements.Nanotubes are composed of chains of membranous segments harboring a continuous lumen. Furthermore, a conserved calcineurin-like protein, YmdB (264 aas, O31775), is present in nanotubes and is required for both nanotube production and intercellular molecular trade.